Pathway: glycolate biosynthesis
Organism: Neisseria gonorrhoeae (strain ATCC 700825 / FA 1090)

Class: Organic acid metabolism

Sub-pathway: glycolate from 2-phosphoglycolate
Step 1 of 1: Phosphoglycolate phosphatase, gene NGO_1052, UniProt Q5F7W4, EC 3.1.3.18
  2-phosphoglycolate + H2O = glycolate + phosphate [RHEA:14369]
  Cofactors: Mg(2+)
  Function: Specifically catalyzes the dephosphorylation of 2-phosphoglycolate. Is involved in the dissimilation of the intracellular 2-phosphoglycolate formed during the DNA repair of 3'-phosphoglycolate ends, a major class of DNA lesions induced by oxidative stress.
  Evidence for the pathway: by sequence model
